Target: ZNF569
Organism: Homo sapiens
Identifier: Q5MCW4
Protein name: Zinc finger protein 569

Regulation collected from pathway and interaction resources:
E2F4 (Transcription factor E2F4) regulates transcription of ZNF569 [HTRIdb; PMID 17531812]
Binding partners, no direction known: KRT31 [HuRI, IntAct; PMID 25416956, 32296183]

Intercellular roles and location: intracellular